Nuclear Receptors
KEGG BRITE hierarchy ko03310

1. Thyroid hormone like
1A. Thyroid hormone receptor (THR)
  K05547  NR1A1, THRA; thyroid hormone receptor alpha
  K08362  NR1A2, THRB; thyroid hormone receptor beta
1B. Retinoic acid receptor (RAR)
  K08527  NR1B1, RARA; retinoic acid receptor alpha
  K08528  NR1B2, RARB; retinoic acid receptor beta
  K08529  NR1B3, RARG; retinoic acid receptor gamma
1C. Peroxisome proliferator-activated receptor (PPAR)
  K07294  NR1C1, PPARA; peroxisome proliferator-activated receptor alpha
  K04504  NR1C2, PPARD; peroxisome proliferator-activated receptor delta
  K08530  NR1C3, PPARG; peroxisome proliferator-activated receptor gamma
1D. Rev-Erb
  K03728  NR1D1; nuclear receptor subfamily 1 group D member 1
  K08531  NR1D2; nuclear receptor subfamily 1 group D member 2
  K08701  NR1D3; nuclear receptor subfamily 1 group D member 3
1F. RAR-related orphan receptor
  K08532  NR1F1, RORA; RAR-related orphan receptor alpha
  K08533  NR1F2, RORB; RAR-related orphan receptor beta
  K08534  NR1F3, RORC; RAR-related orphan receptor gamma
  K14033  NR1F4; nuclear receptor subfamily 1 group F member 4
1H. Liver X receptor like receptor
  K08536  NR1H3, LXRA; liver X receptor alpha
  K08535  NR1H2, LXRB; liver X receptor beta
  K08537  NR1H4, FXR; farnesoid X receptor
  K08538  NR1H5, FXRB; farnesoid X receptor beta
  K14034  NR1H1, EcR; ecdysone receptor
1I. Vitamin D3 like receptor
  K08539  NR1I1, VDR; vitamin D3 receptor
  K08540  NR1I2, PXR; pregnane X receptor
  K08541  NR1I3, CAR; constitutive androstane receptor
  K14035  NR1IN; nuclear receptor subfamily 1 group I

2. Hepatocyte nuclear factor 4 like
2A. Hepatocyte nuclear factor 4 receptor
  K07292  NR2A1, HNF4A; hepatocyte nuclear factor 4-alpha
  K08037  NR2A2, HNF4G; hepatocyte nuclear factor 4-gamma
  K08542  NR2A3, HNF4B; hepatocyte nuclear factor 4-beta
  K08704  NR2A4, Hnf4; hepatocyte nuclear factor 4
  K07295  NR2AN, dsf; nuclear receptor subfamily 2 group A
2B. Retinoid X receptor (RXR)
  K08524  NR2B1, RXRA; retinoid X receptor alpha
  K08525  NR2B2, RXRB; retinoid X receptor beta
  K08526  NR2B3, RXRG; retinoid X receptor gamma
  K14030  NR2B4, usp; nuclear receptor subfamily 2 group B member 4
2C. Testicular receptor
  K08543  NR2C1, TR2; testicular receptor 2
  K08544  NR2C2, TR4; testicular receptor 4
  K14031  NR2CN; nuclear receptor subfamily 2 group C
2E. Tailless like receptor
  K08545  NR2E1, TLX, tll; nuclear receptor subfamily 2 group E member 1
  K08546  NR2E3, PNR; nuclear receptor subfamily 2 group E member 3
2F. COUP-TF like receptor
  K08547  NR2F1, TFCOUP1; COUP transcription factor 1
  K08548  NR2F2, TFCOUP2; COUP transcription factor 2
  K14032  NR2F3, svp; nuclear receptor subfamily 2 group F member 3
  K08702  NR2F5, SVP46; nuclear receptor subfamily 2 group F member 5
  K08549  NR2F6, EAR2; nuclear receptor subfamily 2 group F member 6

3. Estrogen like
3A. Estrogen receptor
  K08550  NR3A1, ESR1; estrogen receptor alpha
  K08551  NR3A2, ESR2; estrogen receptor beta
3B. Estrogen-related receptor
  K08552  NR3B1, ESRRA; estrogen-related receptor alpha
  K08553  NR3B2, ESRRB; estrogen-related receptor beta
  K08554  NR3B3, ESRRG; estrogen-related receptor gamma
  K08703  NR3BN, ERR; estrogen-related receptor ERR
3C. 3-Ketosteroid receptor
  K05771  NR3C1, GR; glucocorticoid receptor
  K08555  NR3C2, MR; mineralocorticoid receptor
  K08556  NR3C3, PGR; progesterone receptor
  K08557  NR3C4, AR; androgen receptor

4. Nerve growth factor IB like
4A. Nerve growth factor IB like receptor
  K04465  NR4A1, HMR; nuclear receptor subfamily 4 group A member 1
  K08558  NR4A2, NURR1; nuclear receptor subfamily 4 group A member 2
  K08559  NR4A3, NOR1; nuclear receptor subfamily 4 group A member 3

5. Fushi tarazu-F1 like
5A. Fushi tarazu-F1 like receptor
  K08560  NR5A1, SF1; steroidogenic factor 1
  K08027  NR5A2, FTF; nuclear receptor subfamily 5 group A member 2
  K08705  NR5A3, ftz-f1; nuclear receptor subfamily 5 group A member 3

6. Germ cell nuclear factor
6A. Germ cell nuclear factor receptor
  K08561  NR6A1, GCNF; germ cell nuclear factor
  K09185  NR6AN; nuclear receptor subfamily 6 group A

0. Knirps / DAX like
0A. Knirps like receptor
  K08706  NR0AN, kni; nuclear receptor subfamily 0 group A
0B. DAX like receptor
  K08562  NR0B1, DAX1; nuclear receptor subfamily 0 group B member 1
  K08563  NR0B2, SHP; nuclear receptor subfamily 0 group B member 2
